BRAF signaling pathway and targeted therapies in the BRAF pathway
Molecular Targeting of the BRAF Proto-Oncogene/Mitogen-Activated Protein Kinase (MAPK) Pathway across Cancers. Khine S. Shan, et al. Int J Mol Sci. 2024 Jan;25(1). PMC10779188, F1

The BRAF signaling pathway and targeted therapies in the BRAF pathway. Description: Binding of ligands to transmembrane receptors, such as FGFR or EGFR, leads to receptor dimerization and phosphorylation of kinases, which leads to the recruitment of growth factor receptor-bound protein 2 (GRB2) to the phosphorylated receptor. The attachment of Son of Sevenless (SOS—GTP exchange factor) to GRB2 enables the activation of RAS-GDP to RAS-GTP. The active form of RAS-GTP causes downstream activation of MAPK, PI3K, and other effector pathways. BRAF inhibitors in yellow box and MEK inhibitors in blue box inhibit BRAF and MEK substrates and inhibit downstream pathway activation

Candidate Homo sapiens genes, from OCR of the figure and alias matching: GRB2, BRAF, MTOR
